# RNF167
Type: protein
Organism: Homo sapiens
Identifier: Q9H6Y7
Protein name: E3 ubiquitin-protein ligase RNF167

Curated causal relations that act on it:
1. UBE2E1 (Ubiquitin-conjugating enzyme E2 E1) up-regulates the activity of RNF167 by binding.
  Evidence (PMID 16314844; Homo sapiens, HEK-293 cell): Here, we present evidences indicating that RING105, a novel conserved RING-finger protein with a PA (protease-associated) domain and a PEST sequence, is a ubiquitin ligase for TSSC5 that can function in concert with the ubiquitin-conjugating enzyme UbcH6. The polyubiquitin target site on TSSC5 was mapped to a region in the 6th hydrophilic loop.
2. Ub:E2 (complex: E2 conjugating enzyme, Ubiquitin) up-regulates the activity of RNF167 by ubiquitination.
  Evidence (PMID 34199813; Homo sapiens): The ubiquitination process is mediated sequentially by three classes of enzymes consisting of a Ub-activating enzyme E1, a Ub-conjugating enzyme E2, and a Ub ligase E3. Ub is first activated by E1 in an adenosine 5′-triphosphate (ATP)-dependent manner t